Curated chemical-gene interactions, Comparative Toxicogenomics Database
Organism: Homo sapiens

The compound results in increased expression of protein:
- BAX, TP53 (PMID 15012731)

The compound affects the expression of mRNA:
- HLA-F (PMID 25811541)

Interactions in context:
- the compound inhibits the reaction [Lipopolysaccharides results in increased secretion of IL10 protein] (PMID 16939481)

Effects on cell and tissue processes:
- the compound results in increased apoptotic process, in Peritoneum, Epithelial Cells (PMID 15012731)
- the compound results in decreased leukocyte chemotaxis, in Neutrophils (PMID 3162655)

Compound: Cefotaxime (MeSH D002439)
